Rapamycin inhibits B-cell activating factor (BAFF)-stimulated cell proliferation and survival by suppressing Ca2+-CaMKII-dependent PTEN/Akt-Erk1/2 signaling pathway in normal and neoplastic B-lymphoid cells
Rapamycin inhibits B-cell activating factor (BAFF)-stimulated cell proliferation and survival by suppressing Ca2+-CaMKII-dependent PTEN/Akt-Erk1/2 signaling pathway in normal and neoplastic B-lymphoid cells. Qingyu Zeng, et al. Cell Calcium. ;87:102171-102171. PMC7168758, F8

A schematic model of how rapamycin inhibits hsBAFF-stimulated B-cell proliferation and survival by Ca2+signaling. Rapamycin prevents B cells from hsBAFF-stimulated proliferation/survival by blunting mTORC1/2-mediated [Ca2+]i elevations and suppressing Ca2+-CaMKII-dependent PTEN/Akt-Erk1/2 signaling pathway.
